MNXR150845: Sulfide dehydrogenase

Reaction: sulfur + NADPH = hydrogen sulfide + NADP(+)
Mass and charge balanced.
Compounds:
- sulfur (MNXM1107418; chebi:26833), S, charge 0, SMILES S
- NADPH (MNXM738702; chebi:57783), C21H26N7O17P3, charge -4, SMILES NC(=O)C1=CN([C@@H]2O[C@H](COP(=O)([O-])OP(=O)([O-])OC[C@H]3O[C@@H](N4C=NC5=C4N=CN=C5N)[C@H](OP(=O)([O-])[O-])[C@@H]3O)[C@@H](O)[C@H]2O)C=CC1
- hydrogen sulfide (MNXM1366460; chebi:29919), HS, charge -1, SMILES [H][S-]
- NADP(+) (MNXM5; chebi:58349), C21H25N7O17P3, charge -3, SMILES NC(=O)C1=CC=C[N+]([C@@H]2O[C@H](COP(=O)([O-])OP(=O)([O-])OC[C@H]3O[C@@H](N4C=NC5=C4N=CN=C5N)[C@H](OP(=O)([O-])[O-])[C@@H]3O)[C@@H](O)[C@H]2O)=C1
EC numbers: 1.8.1.18 (NAD(P)H sulfur oxidoreductase (CoA-dependent))

The same reaction in each source database:
- BiGG SULFDH (Sulfide dehydrogenase): Hydrogen sulfide + Nicotinamide adenine dinucleotide phosphate = H+ + Nicotinamide adenine dinucleotide phosphate - reduced + Sulfur
- KEGG R10438 (hydrogen sulfide:NADP+ oxidoreductase (CoA-dependent)): Hydrogen sulfide + NADP+ <=> Sulfur + NADPH + H+
- Rhea 36595: hydrogen sulfide + NADP(+) = sulfur + NADPH
- ModelSEED rxn40235 (hydrogen sulfide:NADP+ oxidoreductase (CoA-dependent)): NADP + H2S = NADPH + S
